Chitosan-fragments (cpd26713) in ModelSEED biochemistry

formula C14H25N2O8R2, charge 1; SMILES *[C@H]1[C@H](O)[C@@H]([NH3+])[C@H](O[C@H]2[C@H](O)[C@@H](NC(C)=O)[C@H](*)O[C@@H]2CO)O[C@@H]1CO

Synonyms: a chitosan fragment

MetaCyc Chitosan-fragments

Formed in:
- Chitosan <=> 2 Chitosan-fragments (rxn17912, EC 3.2.1.132)
- H2O + Chitosan <=> Chitosan-fragments (rxn45278, EC 3.2.1.132)